Target: EIF4A1
Organism: Homo sapiens
Identifier: P60842
Protein name: Eukaryotic initiation factor 4A-I

Regulation collected from pathway and interaction resources:
- RPS6KB1 (Ribosomal protein S6 kinase beta-1) activates EIF4A1 [ACSN, Wang; PMID 11108711, 12713446, 15905173, 16286006, 17052453, 17053147, 18423201, 19339977, 19720745, 20647036, 20832730, 21233202]
- EIF3A (Eukaryotic translation initiation factor 3 subunit A) activates EIF4A1 [Cui2007, HINT, IntAct, SPIKE, Wang; PMID 17353931, 33961781, 17145710]
- EIF4H (Eukaryotic translation initiation factor 4H) activates EIF4A1 [Lit-BM-17, SIGNOR, Wang; PMID 19203580, 11418588]
- EIF4B (Eukaryotic translation initiation factor 4B) activates EIF4A1 [Cui2007, SIGNOR, Wang; PMID 11418588]
- MYC (Myc proto-oncogene protein) activates EIF4A1 [SPIKE, Wang; PMID 18593934]
- Signalling regulators without a cited paper, each activates EIF4A1: CASP1, CASP10, CASP2, CASP3, CASP4, CASP5, CASP6, CASP7, CASP8, CASP9, EIF5, MAX, MKNK1, PPP2R5D [Wang]; EIF4EBP1, PLCG1 [Cui2007, Wang]
- FOXP3 (Forkhead box protein P3) regulates transcription of EIF4A1 [HTRIdb; PMID 20554955]
- HIF1A (Hypoxia-inducible factor 1-alpha) regulates transcription of EIF4A1 [HTRIdb; PMID 19828020]
- MYC (Myc proto-oncogene protein) induces transcription of EIF4A1 [ARACNe-GTEx, DoRothEA-A, ENCODE-proximal, HTRI, HTRIdb, RegNetwork, TRED, DoRothEA confidence A; PMID 12695333]
- hsa-miR-1284 targets the mRNA of EIF4A1 [miRTarBase; PMID 26936591]
- hsa-miR-15b targets the mRNA of EIF4A1 [miRTarBase; PMID 16609010]
- 129138801 inhibits EIF4A1 [SIGNOR; PMID 32470302]
- Binding partners, no direction known: EIF4E [HINT, InnateDB, IntAct, SPIKE, Wang; PMID 17353931, 33961781, 35271311, 17145710]; EIF4G1 [Cui2007, DIP, HINT, HPRD, IntAct, Lit-BM-17, SPIKE, Wang; PMID 18606994, 23478064, 11408474, 16932749, 17353931, 19203580, 23023399, 32883864, 33961781, 37640715, 38287194, 9418880, 9372926, 16541103, 16648488, 17053147, 22586265, 24768540, 17145710]; EIF4G2 [BioGRID, Cui2007, DIP, DOMINO, HINT, HPRD, IntAct, Lit-BM-17, SPIKE, Wang; PMID 10611228, 23478064, 16932749, 16166382, 33961781, 35271311, 9372926, 17145710]; EIF4G3 [HINT, HPRD, IntAct, SPIKE, Wang; PMID 17353931, 33961781, 35271311, 9418880, 17145710]; PDCD4 [DIP, HINT, IntAct, Lit-BM-17, SPIKE; PMID 18296639, 19204291, 17353931, 24413684, 33020149, 33961781, 38641729, 17053147, 22586265]; RBM4 [DIP, HINT, IntAct; PMID 17284590, 22678294]

Intercellular roles and location: intracellular, plasma membrane